MIL1 (SGD:S000001860)
Organism: Saccharomyces cerevisiae S288C
Type: Gene Ontology causal activity model

Annotated activities:
- MIL1 has AP-1 adaptor complex binding; input APM2 [direct assay: PMID 26658609]
- MIL1 acts in clathrin-coated vesicle cargo loading [mutant phenotype: PMID 26658609]
Other statements:
- MIL1 (located in membrane) [direct assay: PMID 26658609]